Caption: (A) Schematic of modular engineering approach in Bacillus amyloliquefaciens LL3 strain. The X marks indicate the gene deletions in the optimized pathway. (B) Condensed structural formulae of the three cyclic lipopeptides, surfactin, iturin A, and fengycin, produced by B. amyloliquefaciens LL3
Paper: Mutations in genes encoding antibiotic substances increase the synthesis of poly‐γ‐glutamic acid in Bacillus amyloliquefaciens LL3. Weixia Gao, et al. Microbiologyopen. 2017 Feb;6(1):e00398. PMC5300885, F1
Pathway figure: Schematic of modular engineering approach in Bacillus amyloliquefaciens LL3 strain
